5-butyl-6-hydroxy-10-chlorobenzo(c)quinolizinium chloride
Rattus norvegicus, Comparative Toxicogenomics Database, MeSH C439425

5-butyl-6-hydroxy-10-chlorobenzo(c)quinolizinium chloride results in increased activity of protein:
- Cftr (PMID 15020588)

Interactions in context:
- Glyburide inhibits the reaction [[Phenylephrine co-treated with 5-butyl-6-hydroxy-10-chlorobenzo(c)quinolizinium chloride] results in increased activity of CFTR protein] (PMID 17596272)
- [Phenylephrine co-treated with 5-butyl-6-hydroxy-10-chlorobenzo(c)quinolizinium chloride] results in increased activity of CFTR protein (PMID 17596272)
